MNXR102368: Phosphatidate phosphatase (n-C18 4)

Reaction: 1,2-Diacyl-sn-glycerol (dioctadec-6-9-12-15-tetraenoyl, n-C18 4) + phosphate = 1,2-dioctadec-6-9-12-15-tetraenoyl-sn-glycerol 3-phosphate + H2O
Not balanced or not checked.

The same reaction in each source database:
- BiGG PAPA184_6_9_12_15 (Phosphatidate phosphatase (n-C18 4)): Phosphate + 1,2-Diacyl-sn-glycerol (dioctadec-6-9-12-15-tetraenoyl, n-C18 4) = H2O H2O + 1,2-dioctadec-6-9-12-15-tetraenoyl-sn-glycerol 3-phosphate
